Organism: Laccaria bicolor (strain S238N-H82 / ATCC MYA-4686) (Bicoloured deceiver) (Laccaria laccata var. bicolor)

Member: Ubiquinone biosynthesis protein COQ4, mitochondrial, gene COQ4, UniProt B0D5R2, EC 4.1.1.130
  a 4-hydroxy-3-methoxy-5-(all-trans-polyprenyl)benzoate + H(+) = a 2-methoxy-6-(all-trans-polyprenyl)phenol + CO2 [RHEA:81179]
  Cofactors: Zn(2+)
  Location: Mitochondrion inner membrane; Peripheral membrane protein; Matrix side
  Function: Lyase that catalyzes the C1-decarboxylation of 4-hydroxy-3-methoxy-5-(all-trans-polyprenyl)benzoic acid into 2-methoxy-6-(all-trans-polyprenyl)phenol during ubiquinone biosynthesis.
  Evidence for the pathway: by sequence model

Pathway: ubiquinone biosynthesis (cofactor biosynthesis) in Laccaria bicolor (strain S238N-H82 / ATCC MYA-4686) (Bicoloured deceiver) (Laccaria laccata var. bicolor).
